MNXR177353: RXN-8919.c

Reaction: ethane + L-cysteine = S-ethyl-L-cysteine
Not balanced or not checked.
Compounds:
- ethane (MNXM11523; chebi:42266), C2H6, charge 0, SMILES CC
- L-cysteine (MNXM738068; chebi:35235), C3H7NO2S, charge 0, SMILES [NH3+][C@@H](CS)C(=O)[O-]
- S-ethyl-L-cysteine (MNXM11532; chebi:156145), C5H11NO2S, charge 0, SMILES CCSC[C@H]([NH3+])C(=O)[O-]

The same reaction in each source database:
- ModelSEED rxn25232 (RXN-8919.c): L-Cysteine + Bimethyl = 2 H+ + 3-(Ethylthio)alanine
